Pathway figure: The main MicroRNA biosynthetic pathway
Paper: MicroRNAs and neuronal development. Dario Motti, et al. Semin Fetal Neonatal Med. ;17(6):347-352. PMC3490020, F1
Possible Homo sapiens genes, matched automatically to the figure's text: DROSHA, AGO2, AGO1

Caption: The main MicroRNA biosynthetic pathway. MicroRNAs are often transcribed in multi-unit clusters known as pri-miRNAs. These long transcripts include several pre-miRNAs that become separated by the RNAse enzyme Drosha. Individual pre-miRNAs are actively transported to the cytoplasm by Exportin5. In the cytoplasm a second RNAse enzyme, Dicer, digests the loop between the two strands of the miRNA hairpin, releasing the miRNA duplex. Argonaut 2 recognizes one or both of the strands of the duplex and with the participation of Argonaut 1 mediates the inclusion in the RNA-induced silencing complex (RISC). [Fig. 1. Double column width, colour.]
